phthalate 4,5-dioxygenase reductase component
KEGG ortholog K18069
Symbol: pht2
EC: 1.18.1.-

[Reactions catalysed]
* Phthalate + Oxygen + NADH + H+ <=> cis-4,5-Dihydroxycyclohexa-1(6),2-diene-1,2-dicarboxylate + NAD+ (R03630)

[Pathways]
* Polycyclic aromatic hydrocarbon degradation (map00624)
* Metabolic pathways (map01100)
* Microbial metabolism in diverse environments (map01120)
* Degradation of aromatic compounds (map01220)

[Modules]
* Phthalate degradation, phthalate => protocatechuate (M00623)

[Functional classification]
* Dioxygenases [br01602.html] > Dioxygenases in aromatic ring cleavage

[Cross-references]
* GO: 0018620

[References]
* Nomura Y et al. Genes in PHT plasmid encoding the initial degradation pathway of phthalate in Pseudomonas putida. J Ferment Bioeng 74:333-344 (1992) doi:10.1016/0922-338X(92)90028-S
